# Lipoate
KEGG compound C00725
Also called: Lipoic acid; Thioctic acid; dl-alpha-Lipoic acid; DL-Thioctic acid

Properties:
Formula: C8H14O2S2
Exact mass: 206.0435
Mol weight: 206.33

Classification:
Compounds with biological roles > Vitamins and cofactors > Cofactors > Coenzymes

Comment:
racemic mixture
Same as: D00086

Cross-references:
CAS: 62-46-4
PubChem: 3990
NIKKAJI: J38.321J
